Data on one enzyme class from the literature (BRENDA)
Reaction: (3S)-2,3-epoxy-2,3-dihydrosqualene = (17Z)-protosta-17(20),24-dien-3beta-ol
Substrates and products in Aspergillus fumigatus: (3S)-2,3-oxidosqualene -> protosta-17(20)Z,24-dien-3beta-ol + (20R)-protosta-13(17),24-dien-3beta-ol (product: 3:1 product ratio) [Kimura 2010]; (3S)-oxidosqualene -> (17Z)-protosta-17(20),24-dien-3beta-ol + (17Z)-protosta-13(17),24-dien-3beta-ol (product: product yield is 95% (17Z)-protosta-17(20),24-dien-3beta-ol (i.e. protostadienol) and 5% (17Z)-protosta-13(17),24-dien-3beta-ol) [Lodeiro 2009]
Localisation in Aspergillus fumigatus: membrane [Kimura 2010]
Variants in Aspergillus fumigatus: an OSPC mutant in which the C-terminal residues 702APPGGMR708 are replaced with 702NKSCAIS708, no longer produces the protostadienol, but instead efficiently produces a 1:1 mixture of lanosterol and parkeol (oxidosqualene:lanosterol cyclase activity) [Kimura 2010]
Molecular weight in Aspergillus fumigatus: 83090 Da (calculated from amino acid sequence) [Kimura 2010]
Cloning in Aspergillus fumigatus: expressed in Saccharomyces cerevisiae strain GIL77 [Kimura 2010]
Substrates and products in Aspergillus fumigatus Af293: (3S)-oxidosqualene -> (17Z)-protosta-17(20),24-dien-3beta-ol + (17Z)-protosta-13(17),24-dien-3beta-ol (product: product yield is 95% (17Z)-protosta-17(20),24-dien-3beta-ol (i.e. protostadienol) and 5% (17Z)-protosta-13(17),24-dien-3beta-ol) [Lodeiro 2009]

Enzyme: EC 5.4.99.32: protostadienol synthase.
Class: Isomerases > Intramolecular transferases > Transferring other groups
Synonyms: OSC3, OSPC, oxidosqualene:protostadienol cyclase, PdsA
Protein in Aspergillus fumigatus: studied in [Kimura 2010, Lodeiro 2009]
Names used in Aspergillus fumigatus: OSC3 [Kimura 2010]; OSPC [Kimura 2010]; oxidosqualene:protostadienol cyclase [Kimura 2010]; PdsA [Lodeiro 2009]
Protein in Aspergillus fumigatus Af293: studied in [Lodeiro 2009]

References:
[Kimura 2010] Kimura, M.; Kushiro, T.; Shibuya, M.; Ebizuka, Y.; Abe, I. Protostadienol synthase from Aspergillus fumigatus: functional conversion into lanosterol synthase (2010), Biochem. Biophys. Res. Commun., 391, 899-902.
[Lodeiro 2009] Lodeiro, S.; Xiong, Q.; Wilson, W.; Ivanova, Y.; Smith, M.; May, G.; Matsuda, S. Protostadienol biosynthesis and metabolism in the pathogenic fungus Aspergillus fumigatus (2009), Org. Lett., 11, 1241-1244.